Class: enzyme

Members:
serine/threonine kinase 3: STK3 (serine/threonine kinase 3)
serine/threonine kinase 4: STK4 (serine/threonine kinase 4)

Target family: MST subfamily